Promising Effects of Astaxanthin on Lung Diseases
The Promising Effects of Astaxanthin on Lung Diseases. Junrui Cheng, et al. Adv Nutr. 2021 May;12(3):850-864. PMC8166543, F4

The suggested molecular mechanisms of action for ASX in the prevention of lung diseases. ASX activates the Nrf–HO-1 pathway to inhibit emphysema and COPD and asthma development. ASX suppresses the NF-κB, MAPK, JAK/STAT-3, PI3K/Akt pathways. ASX downregulates Th1-mediated immune responses to alleviate asthma. ASX inhibits acute lung injury through its effect on the NF-κB and JAK/STAT-3 pathways; alleviates lung fibrosis by suppressing the NF-κB and MAPK pathways and NSCLC by ASX supplementation via the inhibited MAPK and PI3K/Akt pathways. ASX, astaxanthin; COPD, chronic obstructive pulmonary disease; JAK/STAT-3, Janus kinase–signal transducers and activators of transcription-3; MAPK, mitogen-activated protein kinase; Nrf-HO1, nuclear respiratory factor-2/heme oxygenase 1; NSCLC, non–small cell lung cancer; PI3K, phosphoinositide 3-kinase; Th1, T helper type 1.
